# BRCA1-C complex
Type: complex
Organism: Homo sapiens
Identifier: SIGNOR-C299
Members: manganese(2+), zinc(2+), double-stranded DNA, RBBP8, MRE11/RAD50/NBS1, BRCA1-BARD1 complex

Targets:
1. BRCA1-C complex (complex) up-regulates DNA_repair (phenotype) (indirect). PMID 25400280
2. BRCA1-C complex (complex) up-regulates G2/M_transition-checkpoint (phenotype) (indirect). PMID 16391231
3. BRCA1-C complex (complex) up-regulates the activity of TP53BP1 by relocalization. PMID 25400280